Subunit: GSTT2
Organism: Homo sapiens

Complexes listed under this subunit:
1. GSTT2 x2 [PDB; PDB:4mpf]
2. HT_DM_Cluster200: GSTT2, GSTT2B, GSTT1 [Compleat; PMID 22036573]